A drug group

The drug group described above: Puromycin
KEGG drug group DG01220

## Members
* D05653  Puromycin (USAN)
* D05655  Puromycin hydrochloride (USAN)
